MNXR203679: reaction in the MetaNetX namespace

Reaction: adenosine 3',5'-bisphosphate (MNXM1103458) + an N(4)-{alpha-Neu5Ac-(2->6)-beta-D-Gal-(1->4)-beta-D-GlcNAc-(1->2)-alpha-D-Man-(1->3)-[alpha-Neu5Ac-(2->3)-6-O-sulfo-beta-D-Gal-(1->4)-6-O-sulfo-beta-D-GlcNAc-(1->3)-6-O-sulfo-beta-D-Gal-(1->4)-beta-D-GlcNAc-(1->3)-beta-D-Gal-(1->4)-beta-D-GlcNAc-(1->2)-alpha-D-Man-(1->6)]-beta-D-Man-(1->4)-beta-D-GlcNAc-(1->4)-beta-D-GlcNAc}-L-asparaginyl-[protein] (MNXM1563525) = 3'-phosphoadenylyl sulfate (MNXM1104555) + an N(4)-{alpha-Neu5Ac-(2->6)-beta-D-Gal-(1->4)-beta-D-GlcNAc-(1->2)-alpha-D-Man-(1->3)-[alpha-Neu5Ac-(2->3)-6-O-sulfo-beta-D-Gal-(1->4)-6-O-sulfo-beta-D-GlcNAc-(1->3)-beta-D-Gal-(1->4)-beta-D-GlcNAc-(1->3)-beta-D-Gal-(1->4)-beta-D-GlcNAc-(1->2)-alpha-D-Man-(1->6)]-beta-D-Man-(1->4)-beta-D-GlcNAc-(1->4)-beta-D-GlcNAc}-L-asparaginyl-[protein] (MNXM1563522)
Not balanced or not checked.
Compounds:
- adenosine 3',5'-bisphosphate (MNXM1103458; chebi:58343), C10H11N5O10P2, charge -4, SMILES NC1=NC=NC2=C1N=CN2[C@@H]1O[C@H](COP(=O)([O-])[O-])[C@@H](OP(=O)([O-])[O-])[C@H]1O
- an N(4)-{alpha-Neu5Ac-(2->6)-beta-D-Gal-(1->4)-beta-D-GlcNAc-(1->2)-alpha-D-Man-(1->3)-[alpha-Neu5Ac-(2->3)-6-O-sulfo-beta-D-Gal-(1->4)-6-O-sulfo-beta-D-GlcNAc-(1->3)-6-O-sulfo-beta-D-Gal-(1->4)-beta-D-GlcNAc-(1->3)-beta-D-Gal-(1->4)-beta-D-GlcNAc-(1->2)-alpha-D-Man-(1->6)]-beta-D-Man-(1->4)-beta-D-GlcNAc-(1->4)-beta-D-GlcNAc}-L-asparaginyl-[protein] (MNXM1563525; rheaG:20047)
- 3'-phosphoadenylyl sulfate (MNXM1104555; chebi:58339), C10H11N5O13P2S, charge -4, SMILES NC1=NC=NC2=C1N=CN2[C@@H]1O[C@H](COP(=O)([O-])OS(=O)(=O)[O-])[C@@H](OP(=O)([O-])[O-])[C@H]1O
- an N(4)-{alpha-Neu5Ac-(2->6)-beta-D-Gal-(1->4)-beta-D-GlcNAc-(1->2)-alpha-D-Man-(1->3)-[alpha-Neu5Ac-(2->3)-6-O-sulfo-beta-D-Gal-(1->4)-6-O-sulfo-beta-D-GlcNAc-(1->3)-beta-D-Gal-(1->4)-beta-D-GlcNAc-(1->3)-beta-D-Gal-(1->4)-beta-D-GlcNAc-(1->2)-alpha-D-Man-(1->6)]-beta-D-Man-(1->4)-beta-D-GlcNAc-(1->4)-beta-D-GlcNAc}-L-asparaginyl-[protein] (MNXM1563522; rheaG:20035)

The same reaction in each source database:
- Rhea 83087: an N(4)-{alpha-Neu5Ac-(2->6)-beta-D-Gal-(1->4)-beta-D-GlcNAc-(1->2)-alpha-D-Man-(1->3)-[alpha-Neu5Ac-(2->3)-6-O-sulfo-beta-D-Gal-(1->4)-6-O-sulfo-beta-D-GlcNAc-(1->3)-beta-D-Gal-(1->4)-beta-D-GlcNAc-(1->3)-beta-D-Gal-(1->4)-beta-D-GlcNAc-(1->2)-alpha-D-Man-(1->6)]-beta-D-Man-(1->4)-beta-D-GlcNAc-(1->4)-beta-D-GlcNAc}-L-asparaginyl-[protein] + 3'-phosphoadenylyl sulfate = an N(4)-{alpha-Neu5Ac-(2->6)-beta-D-Gal-(1->4)-beta-D-GlcNAc-(1->2)-alpha-D-Man-(1->3)-[alpha-Neu5Ac-(2->3)-6-O-sulfo-beta-D-Gal-(1->4)-6-O-sulfo-beta-D-GlcNAc-(1->3)-6-O-sulfo-beta-D-Gal-(1->4)-beta-D-GlcNAc-(1->3)-beta-D-Gal-(1->4)-beta-D-GlcNAc-(1->2)-alpha-D-Man-(1->6)]-beta-D-Man-(1->4)-beta-D-GlcNAc-(1->4)-beta-D-GlcNAc}-L-asparaginyl-[protein] + adenosine 3',5'-bisphosphate + H(+)
